MNXR156397: Exchnage reaction for 5-hydroxy-fluvastatin in bile

Reaction: 5-hydroxy-fluvastatin (MNXM744456) [side 1] = 5-hydroxy-fluvastatin (MNXM744456) [side 2]
Mass and charge balanced. Transport between compartments.
Compounds:
- 5-hydroxy-fluvastatin (MNXM744456; biggM:5ohfvs), C24H25FNNaO5, charge 0, SMILES CC(C)N1C2=CC=C(O)C=C2C(C2=CC=C(F)C=C2)=C1C=CC(O)CC(O)CC(=O)O[Na]

The same reaction in each source database:
- BiGG 5OHFVSitr: 5-hydroxy-fluvastatin [cytosol] = 5-hydroxy-fluvastatin [endoplasmic reticulum]
- BiGG EX_5ohfvs_e (Exchnage reaction for 5-hydroxy-fluvastatin in bile): 5-hydroxy-fluvastatin [model boundary] = 5-hydroxy-fluvastatin [extracellular]
